A KEGG ortholog group

Functional classification:
- KEGG Orthology (KO) > Not Included in Pathway or Brite > Unclassified: genetic information processing > Translation

Name of this ortholog: putative mRNA 3-end processing factor
KEGG ortholog K07577

Cross-references:
- COG: COG1236
